cholest-5-en-3-one (cpd23992) in ModelSEED biochemistry

formula C27H44O, charge 0, mass 384.0; SMILES CC(C)CCC[C@@H](C)[C@H]1CC[C@H]2[C@@H]3CC=C4CC(=O)CC[C@]4(C)[C@H]3CC[C@]12C; InChIKey GGCLNOIGPMGLDB-GYKMGIIDSA-N

Synonyms: 5-cholesten-3-one; Delta(5)-cholestenone; cholesterone; oxidized cholesterol

MetaCyc CPD-13684; ChEBI 63906

Formed in:
- NAD + Cholesterol <=> NADH + H+ + cholest-5-en-3-one (rxn23108, EC 1.1.1.145)
- O2 + Cholesterol => H2O2 + cholest-5-en-3-one (rxn23174, EC 1.1.3.6)
Consumed in:
- cholest-5-en-3-one <=> Cholestenone (rxn23109, EC 5.3.3.1)